Organism: Homo sapiens

Regulation collected from pathway and interaction resources:
1. AR (Androgen receptor) regulates transcription of [this gene product] [HTRIdb; PMID 20610535]
2. FOXP3 (Forkhead box protein P3) regulates transcription of [this gene product] [HTRIdb; PMID 20554955]

Target: ZNF295-AS1
Identifier: Q8N0V1
Protein name: Putative uncharacterized protein ZNF295-AS1